# Hydronephrosis
Organism: Homo sapiens
Source: DisGeNet, disease

Members (4):
- EGR1, IDH2, PTGES, PTGS2